Organism: Mus musculus

Receptors in cell-cell communication lists:
[this ligand] (SLAM family member 5): listed by ConnectomeDB2025; inferred from the human pair; PMID 11564780

Ligand: Cd84
Protein name: SLAM family member 5